MNXR96678: Chlorophyll b synthase (geranylgeranyl)

Reaction: diphosphate + Geranylgeranyl-Chlorophyllide b = (2E,6E,10E)-geranylgeranyl diphosphate + Chlorophyllide b
Not balanced or not checked.
Compounds:
- diphosphate (MNXM11; chebi:33019), HO7P2, charge -3, SMILES [H]OP(=O)([O-])OP(=O)([O-])[O-]
- Geranylgeranyl-Chlorophyllide b (MNXM148258; biggM:ggchldb)
- (2E,6E,10E)-geranylgeranyl diphosphate (MNXM728266; chebi:58756), C20H33O7P2, charge -3, SMILES CC(C)=CCC/C(C)=C/CC/C(C)=C/CC/C(C)=C/COP(=O)([O-])OP(=O)([O-])[O-]
- Chlorophyllide b (MNXM741348; biggM:chldb)

The same reaction in each source database:
- BiGG CHLBSG (Chlorophyll b synthase (geranylgeranyl)): H+ + Geranylgeranyl-Chlorophyllide b + Diphosphate = Chlorophyllide b + Geranylgeranyl diphosphate C20H33O7P2
